# HexR - Psychromonadaceae/Aeromonadales

Organism: Psychromonadaceae/Aeromonadales
Source: RegPrecise 3
Regulator type: Transcription factor
Regulation mode: repressor (activator)
Genomes: Moritella sp. PE36 (12 genes); Psychromonas sp. CNPT3 (11 genes); Psychromonas ingrahamii 37 (19 genes); Aeromonas hydrophila subsp. hydrophila ATCC 7966 (28 genes); Aeromonas salmonicida subsp. salmonicida A449 (30 genes); Tolumonas auensis DSM 9187 (12 genes)
Most common sites: ATGTAATTTTATTACAT, ACGTAATAAAATTTCAA, TTGTAATTTTATTTCAG, TCGTTACTTTACAACAT, TTGTAATTTAACTACAT, TTGTAATTTTATTACGT

Regulated gene orthologs, most conserved first:
- pflB (Pyruvate formate-lyase (EC 2.3.1.54)): 6 of 6 genomes (PE36_18489, PCNPT3_03056, Ping_3307, AHA_1941, ASA_2352, Tola_0881)
- ptsH (Phosphocarrier protein of PTS system): 5 of 6 genomes (PE36_18600, Ping_2439, AHA_3039, ASA_3060, Tola_0626)
- ptsI (Phosphoenolpyruvate-protein phosphotransferase of PTS system (EC 2.7.3.9)): 5 of 6 genomes (PE36_18605, Ping_2440, AHA_3040, ASA_3061, Tola_0625)
- crr (PTS system, glucose-specific IIA component (EC 2.7.1.69)): 5 of 6 genomes (PE36_18610, Ping_2441, AHA_3041, ASA_3062, Tola_0624)
- focA (Formate efflux transporter (TC 2.A.44 family)): 5 of 6 genomes (PE36_18484, Ping_3306, AHA_1942, ASA_2351, Tola_0882)
- pflA (Pyruvate formate-lyase activating enzyme (EC 1.97.1.4)): 5 of 6 genomes (PE36_18494, Ping_3308, AHA_1689, ASA_2671, Tola_0880)
- hexR (Central carbohydrate metabolism transcription regulator HexR, RpiR family): 5 of 6 genomes (PE36_04653, PCNPT3_06623, Ping_2360, AHA_1350, ASA_1322)
- ppc (Phosphoenolpyruvate carboxylase (EC 4.1.1.31)): 5 of 6 genomes (PE36_14831, PCNPT3_02710, Ping_0226, AHA_0591, ASA_0576)
- pykA (Pyruvate kinase (EC 2.7.1.40)): 5 of 6 genomes (PCNPT3_06618, Ping_2361, AHA_1349, ASA_1321, Tola_1019)
- ackA (Acetate kinase (EC 2.7.2.1)): 4 of 6 genomes (PCNPT3_03031, Ping_3311, AHA_0891, ASA_3401)
- pta (Phosphate acetyltransferase (EC 2.3.1.8)): 4 of 6 genomes (PCNPT3_03026, Ping_3312, AHA_0890, ASA_3402)
- gapA (NAD-dependent glyceraldehyde-3-phosphate dehydrogenase (EC 1.2.1.12)): 4 of 6 genomes (PCNPT3_06598, Ping_2367, AHA_3618, ASA_0759)
- glk (Glucokinase (EC 2.7.1.2)): 4 of 6 genomes (PCNPT3_06628, Ping_2359, AHA_1351, ASA_1323)
- gltB (Glutamate synthase [NADPH] large chain (EC 1.4.1.13)): 3 of 6 genomes (PE36_04848, AHA_2703, ASA_1667)
- gltD (Glutamate synthase [NADPH] small chain (EC 1.4.1.13)): 3 of 6 genomes (PE36_04853, AHA_2704, ASA_1666)
- tpiA (Triosephosphate isomerase (EC 5.3.1.1)): 3 of 6 genomes (PE36_07906, PCNPT3_08035, Ping_2199)
- grcA (Autonomous glycyl radical cofactor): 3 of 6 genomes (Ping_1282, AHA_3143, Tola_0894)
- ldhA (D-lactate dehydrogenase (EC 1.1.1.28)): 3 of 6 genomes (AHA_4145, ASA_0168, Tola_1538)
- mglB (Galactose/methyl galactoside ABC transport system, D-galactose-binding periplasmic protein MglB (TC 3.A.1.2.3)): 3 of 6 genomes (AHA_4100, ASA_0214, Tola_2639)
- mglA (Galactose/methyl galactoside ABC transport system, ATP-binding protein MglA (EC 3.6.3.17)): 3 of 6 genomes (AHA_4099, ASA_0215, Tola_2638)
- mglC (Galactoside transport system permease protein mglC (TC 3.A.1.2.3)): 3 of 6 genomes (AHA_4098, ASA_0216, Tola_2637)
- adhE (Alcohol dehydrogenase (EC 1.1.1.1)): 2 of 6 genomes (PE36_02809, PCNPT3_03011)
- mtlA (PTS system, mannitol-specific IIC component (EC 2.7.1.69) / PTS system, mannitol-specific IIB component (EC 2.7.1.69) / PTS system, mannitol-specific IIA component (EC 2.7.1.69)): 2 of 6 genomes (Ping_0088, ASA_3757)
- mtlD (Mannitol-1-phosphate 5-dehydrogenase (EC 1.1.1.17)): 2 of 6 genomes (Ping_0089, ASA_3756)
- mtlR (Mannitol operon repressor): 2 of 6 genomes (Ping_0090, ASA_3755)
- tal (Transaldolase (EC 2.2.1.2)): 2 of 6 genomes (AHA_3140, ASA_1186)
- aceB (Malate synthase (EC 2.3.3.9)): 2 of 6 genomes (AHA_2816, ASA_1515)
- aceA (Isocitrate lyase (EC 4.1.3.1)): 2 of 6 genomes (AHA_2817, ASA_1514)
- glpT (Glycerol-3-phosphate transporter): 2 of 6 genomes (AHA_1650, ASA_2708)
- eno (Enolase (EC 4.2.1.11)): 2 of 6 genomes (AHA_0821, ASA_3475)
- pntA (NAD(P) transhydrogenase alpha subunit (EC 1.6.1.2)): 2 of 6 genomes (AHA_4080, ASA_0236)
- pntB (NAD(P) transhydrogenase subunit beta (EC 1.6.1.2)): 2 of 6 genomes (AHA_4079, ASA_0237)
- aldE (Aldose 1-epimerase): 2 of 6 genomes (AHA_3619, ASA_0758)

Biological process: Central carbohydrate metabolism
Effector: 2-keto-3-deoxy-6-phosphogluconate
Regulator family: RpiR
